RHEA:13097: 3-hydroxyacyl-[acyl-carrier-protein] dehydratase (part 3 of 3)

- Rickettsia africae (strain ESF-5): fabZ, 3-hydroxyacyl-[acyl-carrier-protein] dehydratase FabZ (C3PM37; by sequence model)
- Rickettsia akari (strain Hartford): fabZ, 3-hydroxyacyl-[acyl-carrier-protein] dehydratase FabZ (A8GLS1; by sequence model)
- Rickettsia bellii (strain OSU 85-389): fabZ, 3-hydroxyacyl-[acyl-carrier-protein] dehydratase FabZ (A8GUZ3; by sequence model)
- Rickettsia bellii (strain RML369-C): fabZ, 3-hydroxyacyl-[acyl-carrier-protein] dehydratase FabZ (Q1RH95; by sequence model)
- Rickettsia canadensis (strain McKiel): fabZ, 3-hydroxyacyl-[acyl-carrier-protein] dehydratase FabZ (A8EX77; by sequence model)
- Rickettsia conorii (strain ATCC VR-613 / Malish 7): fabZ, 3-hydroxyacyl-[acyl-carrier-protein] dehydratase FabZ (Q92JQ8; by sequence model)
- Rickettsia felis (strain ATCC VR-1525 / URRWXCal2) (Rickettsia azadi): fabZ, 3-hydroxyacyl-[acyl-carrier-protein] dehydratase FabZ (Q4UNK0; by sequence model)
- Rickettsia massiliae (strain Mtu5): fabZ, 3-hydroxyacyl-[acyl-carrier-protein] dehydratase FabZ (A8F0C4; by sequence model)
- Rickettsia peacockii (strain Rustic): fabZ, 3-hydroxyacyl-[acyl-carrier-protein] dehydratase FabZ (C4K0C2; by sequence model)
- Rickettsia prowazekii (strain Madrid E): fabZ, 3-hydroxyacyl-[acyl-carrier-protein] dehydratase FabZ (Q9ZED4; by sequence model)
- Rickettsia rickettsii: fabZ, 3-hydroxyacyl-[acyl-carrier-protein] dehydratase FabZ (P32204; by sequence model)
- Rickettsia rickettsii (strain Iowa): fabZ, 3-hydroxyacyl-[acyl-carrier-protein] dehydratase FabZ (B0BVR4; by sequence model)
- Rickettsia rickettsii (strain Sheila Smith): fabZ, 3-hydroxyacyl-[acyl-carrier-protein] dehydratase FabZ (A8GQC9; by sequence model)
- Rickettsia typhi (strain ATCC VR-144 / Wilmington): fabZ, 3-hydroxyacyl-[acyl-carrier-protein] dehydratase FabZ (Q68XZ5; by sequence model)
- Roseiflexus castenholzii (strain DSM 13941 / HLO8): fabZ, 3-hydroxyacyl-[acyl-carrier-protein] dehydratase FabZ (A7NN83; by sequence model)
- Roseiflexus sp. (strain RS-1): fabZ, 3-hydroxyacyl-[acyl-carrier-protein] dehydratase FabZ (A5UXY2; by sequence model)
- Roseobacter denitrificans (strain ATCC 33942 / OCh 114) (Erythrobacter sp. (strain OCh 114)) (Roseobacter denitrificans): fabZ, 3-hydroxyacyl-[acyl-carrier-protein] dehydratase FabZ (Q166E7; by sequence model)
- Rubrobacter xylanophilus (strain DSM 9941 / JCM 11954 / NBRC 16129 / PRD-1): fabZ, 3-hydroxyacyl-[acyl-carrier-protein] dehydratase FabZ (Q1AW85; by sequence model)
- Ruegeria pomeroyi (strain ATCC 700808 / DSM 15171 / DSS-3) (Silicibacter pomeroyi): fabZ, 3-hydroxyacyl-[acyl-carrier-protein] dehydratase FabZ (Q5LSU4; by sequence model)
- Ruegeria sp. (strain TM1040) (Silicibacter sp.): fabZ, 3-hydroxyacyl-[acyl-carrier-protein] dehydratase FabZ (Q1GGS8; by sequence model)
- Ruminiclostridium cellulolyticum (strain ATCC 35319 / DSM 5812 / JCM 6584 / H10) (Clostridium cellulolyticum): fabZ, 3-hydroxyacyl-[acyl-carrier-protein] dehydratase FabZ (B8I063; by sequence model)
- Ruthia magnifica subsp. Calyptogena magnifica: fabZ, 3-hydroxyacyl-[acyl-carrier-protein] dehydratase FabZ (A1AWK0; by sequence model)
- Saccharomyces cerevisiae (strain ATCC 204508 / S288c) (Baker's yeast): FAS1, Fatty acid synthase subunit beta (P07149)
- Saccharophagus degradans (strain 2-40 / ATCC 43961 / DSM 17024): fabZ, 3-hydroxyacyl-[acyl-carrier-protein] dehydratase FabZ (Q21HI3; by sequence model); fabA, 3-hydroxydecanoyl-[acyl-carrier-protein] dehydratase (Q21M18; by sequence model)
- Salmonella agona (strain SL483): fabA, 3-hydroxydecanoyl-[acyl-carrier-protein] dehydratase (B5F1V1; by sequence model); fabZ, 3-hydroxyacyl-[acyl-carrier-protein] dehydratase FabZ (B5F8U1; by sequence model)
- Salmonella arizonae (strain ATCC BAA-731 / CDC346-86 / RSK2980): fabA, 3-hydroxydecanoyl-[acyl-carrier-protein] dehydratase (A9MHT5; by sequence model); fabZ, 3-hydroxyacyl-[acyl-carrier-protein] dehydratase FabZ (A9MPI1; by sequence model)
- Salmonella choleraesuis (strain SC-B67): fabA, 3-hydroxydecanoyl-[acyl-carrier-protein] dehydratase (Q57QT6; by sequence model); fabZ, 3-hydroxyacyl-[acyl-carrier-protein] dehydratase FabZ (Q57T28; by sequence model)
- Salmonella dublin (strain CT_02021853): fabZ, 3-hydroxyacyl-[acyl-carrier-protein] dehydratase FabZ (B5FJ27; by sequence model); fabA, 3-hydroxydecanoyl-[acyl-carrier-protein] dehydratase (B5FQZ7; by sequence model)
- Salmonella enteritidis PT4 (strain P125109): fabA, 3-hydroxydecanoyl-[acyl-carrier-protein] dehydratase (B5QZF7; by sequence model); fabZ, 3-hydroxyacyl-[acyl-carrier-protein] dehydratase FabZ (B5R419; by sequence model)
- Salmonella gallinarum (strain 287/91 / NCTC 13346): fabA, 3-hydroxydecanoyl-[acyl-carrier-protein] dehydratase (B5R6C0; by sequence model); fabZ, 3-hydroxyacyl-[acyl-carrier-protein] dehydratase FabZ (B5RHG5; by sequence model)
- Salmonella heidelberg (strain SL476): fabA, 3-hydroxydecanoyl-[acyl-carrier-protein] dehydratase (B4TDZ4; by sequence model); fabZ, 3-hydroxyacyl-[acyl-carrier-protein] dehydratase FabZ (B4TK55; by sequence model)
- Salmonella newport (strain SL254): fabZ, 3-hydroxyacyl-[acyl-carrier-protein] dehydratase FabZ (B4SV09; by sequence model); fabA, 3-hydroxydecanoyl-[acyl-carrier-protein] dehydratase (B4T1Z7; by sequence model)
- Salmonella paratyphi A (strain AKU_12601): fabZ, 3-hydroxyacyl-[acyl-carrier-protein] dehydratase FabZ (B5BAN7; by sequence model); fabA, 3-hydroxydecanoyl-[acyl-carrier-protein] dehydratase (B5BBL3; by sequence model)
- Salmonella paratyphi A (strain ATCC 9150 / SARB42): fabZ, 3-hydroxyacyl-[acyl-carrier-protein] dehydratase FabZ (Q5PD74; by sequence model); fabA, 3-hydroxydecanoyl-[acyl-carrier-protein] dehydratase (Q5PGD2; by sequence model)
- Salmonella paratyphi B (strain ATCC BAA-1250 / SPB7): fabZ, 3-hydroxyacyl-[acyl-carrier-protein] dehydratase FabZ (A9N0T0; by sequence model); fabA, 3-hydroxydecanoyl-[acyl-carrier-protein] dehydratase (A9N6X4; by sequence model)
- Salmonella paratyphi C (strain RKS4594): fabZ, 3-hydroxyacyl-[acyl-carrier-protein] dehydratase FabZ (C0Q6K3; by sequence model); fabA, 3-hydroxydecanoyl-[acyl-carrier-protein] dehydratase (C0Q8D8; by sequence model)
- Salmonella schwarzengrund (strain CVM19633): fabA, 3-hydroxydecanoyl-[acyl-carrier-protein] dehydratase (B4TSI0; by sequence model); fabZ, 3-hydroxyacyl-[acyl-carrier-protein] dehydratase FabZ (B4TYE0; by sequence model)
- Salmonella typhi: fabZ, 3-hydroxyacyl-[acyl-carrier-protein] dehydratase FabZ (P0A1I0); fabA, 3-hydroxydecanoyl-[acyl-carrier-protein] dehydratase (P64106; by sequence model)
- Salmonella typhimurium (strain LT2 / SGSC1412 / ATCC 700720): fabZ, 3-hydroxyacyl-[acyl-carrier-protein] dehydratase FabZ (P0A1H9); fabA, 3-hydroxydecanoyl-[acyl-carrier-protein] dehydratase (P64105; by sequence model)
- Schizosaccharomyces pombe (strain 972 / ATCC 24843) (Fission yeast): fas1, Fatty acid synthase subunit beta (Q9UUG0)
- Serratia proteamaculans (strain 568): fabA, 3-hydroxydecanoyl-[acyl-carrier-protein] dehydratase (A8GCL5; by sequence model)
- Shewanella amazonensis (strain ATCC BAA-1098 / SB2B): fabZ, 3-hydroxyacyl-[acyl-carrier-protein] dehydratase FabZ (A1S4Q1; by sequence model); fabA, 3-hydroxydecanoyl-[acyl-carrier-protein] dehydratase (A1S606; by sequence model)
- Shewanella baltica (strain OS155 / ATCC BAA-1091): fabZ, 3-hydroxyacyl-[acyl-carrier-protein] dehydratase FabZ (A3D2L6; by sequence model); fabA, 3-hydroxydecanoyl-[acyl-carrier-protein] dehydratase (A3D5P5; by sequence model)
- Shewanella baltica (strain OS185): fabZ, 3-hydroxyacyl-[acyl-carrier-protein] dehydratase FabZ (A6WLB7; by sequence model); fabA, 3-hydroxydecanoyl-[acyl-carrier-protein] dehydratase (A6WPK1; by sequence model)
- Shewanella baltica (strain OS195): fabZ, 3-hydroxyacyl-[acyl-carrier-protein] dehydratase FabZ (A9KUL6; by sequence model); fabA, 3-hydroxydecanoyl-[acyl-carrier-protein] dehydratase (A9L586; by sequence model)
- Shewanella baltica (strain OS223): fabA, 3-hydroxydecanoyl-[acyl-carrier-protein] dehydratase (B8E711; by sequence model); fabZ, 3-hydroxyacyl-[acyl-carrier-protein] dehydratase FabZ (B8E7Q5; by sequence model)
- Shewanella denitrificans (strain OS217 / ATCC BAA-1090 / DSM 15013): fabA, 3-hydroxydecanoyl-[acyl-carrier-protein] dehydratase (Q12LD1; by sequence model); fabZ, 3-hydroxyacyl-[acyl-carrier-protein] dehydratase FabZ (Q12NX6; by sequence model)
- Shewanella frigidimarina (strain NCIMB 400): fabA, 3-hydroxydecanoyl-[acyl-carrier-protein] dehydratase (Q07ZR8; by sequence model); fabZ, 3-hydroxyacyl-[acyl-carrier-protein] dehydratase FabZ (Q085D1; by sequence model)
- Shewanella halifaxensis (strain HAW-EB4): fabA, 3-hydroxydecanoyl-[acyl-carrier-protein] dehydratase (B0TIX2; by sequence model); fabZ, 3-hydroxyacyl-[acyl-carrier-protein] dehydratase FabZ (B0TP72; by sequence model)
- Shewanella loihica (strain ATCC BAA-1088 / PV-4): fabA, 3-hydroxydecanoyl-[acyl-carrier-protein] dehydratase (A3QDY5; by sequence model); fabZ, 3-hydroxyacyl-[acyl-carrier-protein] dehydratase FabZ (A3QG92; by sequence model)
- Shewanella oneidensis (strain ATCC 700550 / JCM 31522 / CIP 106686 / LMG 19005 / NCIMB 14063 / MR-1): fabA, 3-hydroxydecanoyl-[acyl-carrier-protein] dehydratase (Q8EFV9; by sequence model); fabZ, 3-hydroxyacyl-[acyl-carrier-protein] dehydratase FabZ (Q8EGG4; by sequence model)
- Shewanella pealeana (strain ATCC 700345 / ANG-SQ1): fabA, 3-hydroxydecanoyl-[acyl-carrier-protein] dehydratase (A8H3Y6; by sequence model); fabZ, 3-hydroxyacyl-[acyl-carrier-protein] dehydratase FabZ (A8H6K5; by sequence model)
- Shewanella piezotolerans (strain WP3 / JCM 13877): fabA, 3-hydroxydecanoyl-[acyl-carrier-protein] dehydratase (B8CPF2; by sequence model)
- Shewanella putrefaciens (strain CN-32 / ATCC BAA-453): fabZ, 3-hydroxyacyl-[acyl-carrier-protein] dehydratase FabZ (A4Y554; by sequence model); fabA, 3-hydroxydecanoyl-[acyl-carrier-protein] dehydratase (A4Y5X9; by sequence model)
- Shewanella sediminis (strain HAW-EB3): fabA, 3-hydroxydecanoyl-[acyl-carrier-protein] dehydratase (A8FW54; by sequence model); fabZ, 3-hydroxyacyl-[acyl-carrier-protein] dehydratase FabZ (A8FY31; by sequence model)
- Shewanella sp. (strain ANA-3): fabA, 3-hydroxydecanoyl-[acyl-carrier-protein] dehydratase (A0KVM1; by sequence model); fabZ, 3-hydroxyacyl-[acyl-carrier-protein] dehydratase FabZ (A0KZ12; by sequence model)
- Shewanella sp. (strain MR-4): fabZ, 3-hydroxyacyl-[acyl-carrier-protein] dehydratase FabZ (Q0HGW6; by sequence model); fabA, 3-hydroxydecanoyl-[acyl-carrier-protein] dehydratase (Q0HJZ4; by sequence model)
- Shewanella sp. (strain MR-7): fabZ, 3-hydroxyacyl-[acyl-carrier-protein] dehydratase FabZ (Q0HT73; by sequence model); fabA, 3-hydroxydecanoyl-[acyl-carrier-protein] dehydratase (Q0HW95; by sequence model)
- Shewanella sp. (strain W3-18-1): fabA, 3-hydroxydecanoyl-[acyl-carrier-protein] dehydratase (A1RKL7; by sequence model); fabZ, 3-hydroxyacyl-[acyl-carrier-protein] dehydratase FabZ (A1RLL6; by sequence model)
- Shewanella woodyi (strain ATCC 51908 / MS32): fabA, 3-hydroxydecanoyl-[acyl-carrier-protein] dehydratase (B1KDN5; by sequence model); fabZ, 3-hydroxyacyl-[acyl-carrier-protein] dehydratase FabZ (B1KNT2; by sequence model)
- Shigella boydii serotype 18 (strain CDC 3083-94 / BS512): fabA, 3-hydroxydecanoyl-[acyl-carrier-protein] dehydratase (B2TTU1; by sequence model); fabZ, 3-hydroxyacyl-[acyl-carrier-protein] dehydratase FabZ (B2U323; by sequence model)
- Shigella boydii serotype 4 (strain Sb227): fabA, 3-hydroxydecanoyl-[acyl-carrier-protein] dehydratase (Q31YL7; by sequence model); fabZ, 3-hydroxyacyl-[acyl-carrier-protein] dehydratase FabZ (Q325W0; by sequence model)
- Shigella dysenteriae serotype 1 (strain Sd197): fabA, 3-hydroxydecanoyl-[acyl-carrier-protein] dehydratase (Q32HV2; by sequence model); fabZ, 3-hydroxyacyl-[acyl-carrier-protein] dehydratase FabZ (Q32JS9; by sequence model)
- Shigella flexneri: fabA, 3-hydroxydecanoyl-[acyl-carrier-protein] dehydratase (P0A6Q5); fabZ, 3-hydroxyacyl-[acyl-carrier-protein] dehydratase FabZ (P0A6Q9)
- Shigella sonnei (strain Ss046): fabA, 3-hydroxydecanoyl-[acyl-carrier-protein] dehydratase (Q3Z3G7; by sequence model); fabZ, 3-hydroxyacyl-[acyl-carrier-protein] dehydratase FabZ (Q3Z5H8; by sequence model)
- Shouchella clausii (strain KSM-K16) (Alkalihalobacillus clausii): fabZ, 3-hydroxyacyl-[acyl-carrier-protein] dehydratase FabZ (Q5WB97; by sequence model)
- Sinorhizobium fredii (strain NBRC 101917 / NGR234): fabZ, 3-hydroxyacyl-[acyl-carrier-protein] dehydratase FabZ (C3MBR1; by sequence model); fabA, 3-hydroxydecanoyl-[acyl-carrier-protein] dehydratase (C3MC75; by sequence model)
- Sinorhizobium medicae (strain WSM419) (Ensifer medicae): fabZ, 3-hydroxyacyl-[acyl-carrier-protein] dehydratase FabZ (A6U8L1; by sequence model); fabA, 3-hydroxydecanoyl-[acyl-carrier-protein] dehydratase (A6UF38; by sequence model)
- Sodalis glossinidius (strain morsitans): fabZ, 3-hydroxyacyl-[acyl-carrier-protein] dehydratase FabZ (Q2NRL8; by sequence model); fabA, 3-hydroxydecanoyl-[acyl-carrier-protein] dehydratase (Q2NU74; by sequence model)
- Solanum lycopersicum (Tomato) (Lycopersicon esculentum): FERN, 3-hydroxyacyl-[acyl-carrier-protein] dehydratase FERN, mitochondrial (A0A3Q7HWE4; physiological direction left-to-right; curator inference; PMID:35640121)
- Solibacter usitatus (strain Ellin6076): fabZ, 3-hydroxyacyl-[acyl-carrier-protein] dehydratase FabZ (Q01T92; by sequence model)
- Sorangium cellulosum (strain So ce56) (Polyangium cellulosum (strain So ce56)): fabZ, 3-hydroxyacyl-[acyl-carrier-protein] dehydratase FabZ (A9GEI9; by sequence model)
- Sphingopyxis alaskensis (strain DSM 13593 / LMG 18877 / RB2256) (Sphingomonas alaskensis): fabZ, 3-hydroxyacyl-[acyl-carrier-protein] dehydratase FabZ (Q1GRR0; by sequence model)
- Staphylococcus aureus (strain COL): fabZ, 3-hydroxyacyl-[acyl-carrier-protein] dehydratase FabZ (Q5HEA1; by sequence model)
- Staphylococcus aureus (strain JH1): fabZ, 3-hydroxyacyl-[acyl-carrier-protein] dehydratase FabZ (A6U3I4; by sequence model)
- Staphylococcus aureus (strain JH9): fabZ, 3-hydroxyacyl-[acyl-carrier-protein] dehydratase FabZ (A5IUP4; by sequence model)
- Staphylococcus aureus (strain MRSA252): fabZ, 3-hydroxyacyl-[acyl-carrier-protein] dehydratase FabZ (Q6GEX6; by sequence model)
- Staphylococcus aureus (strain MSSA476): fabZ, 3-hydroxyacyl-[acyl-carrier-protein] dehydratase FabZ (Q6G7L1; by sequence model)
- Staphylococcus aureus (strain MW2): fabZ, 3-hydroxyacyl-[acyl-carrier-protein] dehydratase FabZ (P64109; by sequence model)
- Staphylococcus aureus (strain Mu3 / ATCC 700698): fabZ, 3-hydroxyacyl-[acyl-carrier-protein] dehydratase FabZ (A7X4T7; by sequence model)
- Staphylococcus aureus (strain Mu50 / ATCC 700699): fabZ, 3-hydroxyacyl-[acyl-carrier-protein] dehydratase FabZ (P64107; by sequence model)
- Staphylococcus aureus (strain N315): fabZ, 3-hydroxyacyl-[acyl-carrier-protein] dehydratase FabZ (P64108; by sequence model)
- Staphylococcus aureus (strain NCTC 8325 / PS 47): fabZ, 3-hydroxyacyl-[acyl-carrier-protein] dehydratase FabZ (Q2FWF5; by sequence model)
- Staphylococcus aureus (strain Newman): fabZ, 3-hydroxyacyl-[acyl-carrier-protein] dehydratase FabZ (A6QIU3; by sequence model)
- Staphylococcus aureus (strain USA300 / TCH1516): fabZ, 3-hydroxyacyl-[acyl-carrier-protein] dehydratase FabZ (A8Z4Z7; by sequence model)
- Staphylococcus aureus (strain USA300): fabZ, 3-hydroxyacyl-[acyl-carrier-protein] dehydratase FabZ (Q2FF28; by sequence model)
- Staphylococcus aureus (strain bovine RF122 / ET3-1): fabZ, 3-hydroxyacyl-[acyl-carrier-protein] dehydratase FabZ (Q2YUK5; by sequence model)
- Staphylococcus carnosus (strain TM300): fabZ, 3-hydroxyacyl-[acyl-carrier-protein] dehydratase FabZ (B9DMG5; by sequence model)
- Staphylococcus epidermidis (strain ATCC 12228 / FDA PCI 1200): fabZ, 3-hydroxyacyl-[acyl-carrier-protein] dehydratase FabZ (Q8CNJ9; by sequence model)
- Staphylococcus epidermidis (strain ATCC 35984 / DSM 28319 / BCRC 17069 / CCUG 31568 / BM 3577 / RP62A): fabZ, 3-hydroxyacyl-[acyl-carrier-protein] dehydratase FabZ (Q5HMC3; by sequence model)
- Staphylococcus haemolyticus (strain JCSC1435): fabZ, 3-hydroxyacyl-[acyl-carrier-protein] dehydratase FabZ (Q4L7Y0; by sequence model)
- Staphylococcus saprophyticus subsp. saprophyticus (strain ATCC 15305 / DSM 20229 / NCIMB 8711 / NCTC 7292 / S-41): fabZ, 3-hydroxyacyl-[acyl-carrier-protein] dehydratase FabZ (Q49Z46; by sequence model)
- Stenotrophomonas maltophilia (strain K279a): fabA, 3-hydroxydecanoyl-[acyl-carrier-protein] dehydratase (B2FLR1; by sequence model)
- Stenotrophomonas maltophilia (strain R551-3): fabA, 3-hydroxydecanoyl-[acyl-carrier-protein] dehydratase (B4SIF4; by sequence model)
- Streptococcus agalactiae serotype III (strain NEM316): fabZ, 3-hydroxyacyl-[acyl-carrier-protein] dehydratase FabZ (Q8E720; by sequence model)
- Streptococcus agalactiae serotype Ia (strain ATCC 27591 / A909 / CDC SS700): fabZ, 3-hydroxyacyl-[acyl-carrier-protein] dehydratase FabZ (Q3K331; by sequence model)
- Streptococcus agalactiae serotype V (strain ATCC BAA-611 / 2603 V/R): fabZ, 3-hydroxyacyl-[acyl-carrier-protein] dehydratase FabZ (Q8E1K3; by sequence model)
- Streptococcus equi subsp. equi (strain 4047): fabZ, 3-hydroxyacyl-[acyl-carrier-protein] dehydratase FabZ (C0M854; by sequence model)
- Streptococcus equi subsp. zooepidemicus (strain H70): fabZ, 3-hydroxyacyl-[acyl-carrier-protein] dehydratase FabZ (C0ME11; by sequence model)
- Streptococcus equi subsp. zooepidemicus (strain MGCS10565): fabZ, 3-hydroxyacyl-[acyl-carrier-protein] dehydratase FabZ (B4U1C0; by sequence model)
- Streptococcus gordonii (strain Challis / ATCC 35105 / BCRC 15272 / CH1 / DL1 / V288): fabZ, 3-hydroxyacyl-[acyl-carrier-protein] dehydratase FabZ (A8AYV7; by sequence model)
- Streptococcus mutans serotype c (strain ATCC 700610 / UA159): fabZ, 3-hydroxyacyl-[acyl-carrier-protein] dehydratase FabZ (Q8DSN8; by sequence model)
- Streptococcus pneumoniae (strain 70585): fabZ, 3-hydroxyacyl-[acyl-carrier-protein] dehydratase FabZ (C1C5G1; by sequence model)
- Streptococcus pneumoniae (strain ATCC 700669 / Spain 23F-1): fabZ, 3-hydroxyacyl-[acyl-carrier-protein] dehydratase FabZ (B8ZLJ0; by sequence model)
- Streptococcus pneumoniae (strain ATCC BAA-255 / R6): fabZ, 3-hydroxyacyl-[acyl-carrier-protein] dehydratase FabZ (P59202)
- Streptococcus pneumoniae (strain CGSP14): fabZ, 3-hydroxyacyl-[acyl-carrier-protein] dehydratase FabZ (B2ILW9; by sequence model)
- Streptococcus pneumoniae (strain Hungary19A-6): fabZ, 3-hydroxyacyl-[acyl-carrier-protein] dehydratase FabZ (B1I9L8; by sequence model)
- Streptococcus pneumoniae (strain JJA): fabZ, 3-hydroxyacyl-[acyl-carrier-protein] dehydratase FabZ (C1CCI9; by sequence model)
- Streptococcus pneumoniae (strain P1031): fabZ, 3-hydroxyacyl-[acyl-carrier-protein] dehydratase FabZ (C1CIS5; by sequence model)
- Streptococcus pneumoniae (strain Taiwan19F-14): fabZ, 3-hydroxyacyl-[acyl-carrier-protein] dehydratase FabZ (C1CPT4; by sequence model)
- Streptococcus pneumoniae serotype 19F (strain G54): fabZ, 3-hydroxyacyl-[acyl-carrier-protein] dehydratase FabZ (B5E1N7; by sequence model)
- Streptococcus pneumoniae serotype 2 (strain D39 / NCTC 7466): fabZ, 3-hydroxyacyl-[acyl-carrier-protein] dehydratase FabZ (Q04M51; by sequence model)
- Streptococcus pneumoniae serotype 4 (strain ATCC BAA-334 / TIGR4): fabZ, 3-hydroxyacyl-[acyl-carrier-protein] dehydratase FabZ (P59201; by sequence model)
- Streptococcus pyogenes serotype M1: fabZ, 3-hydroxyacyl-[acyl-carrier-protein] dehydratase FabZ (P64110; by sequence model)
- Streptococcus pyogenes serotype M12 (strain MGAS2096): fabZ, 3-hydroxyacyl-[acyl-carrier-protein] dehydratase FabZ (Q1JA95; by sequence model)
- Streptococcus pyogenes serotype M12 (strain MGAS9429): fabZ, 3-hydroxyacyl-[acyl-carrier-protein] dehydratase FabZ (Q1JKE7; by sequence model)
- Streptococcus pyogenes serotype M18 (strain MGAS8232): fabZ, 3-hydroxyacyl-[acyl-carrier-protein] dehydratase FabZ (P64111; by sequence model)
- Streptococcus pyogenes serotype M28 (strain MGAS6180): fabZ, 3-hydroxyacyl-[acyl-carrier-protein] dehydratase FabZ (Q48RS4; by sequence model)
- Streptococcus pyogenes serotype M3 (strain ATCC BAA-595 / MGAS315): fabZ, 3-hydroxyacyl-[acyl-carrier-protein] dehydratase FabZ (P0DB02; by sequence model)
- Streptococcus pyogenes serotype M3 (strain SSI-1): fabZ, 3-hydroxyacyl-[acyl-carrier-protein] dehydratase FabZ (P0DB03; by sequence model)
- Streptococcus pyogenes serotype M4 (strain MGAS10750): fabZ, 3-hydroxyacyl-[acyl-carrier-protein] dehydratase FabZ (Q1J590; by sequence model)
- Streptococcus pyogenes serotype M49 (strain NZ131): fabZ, 3-hydroxyacyl-[acyl-carrier-protein] dehydratase FabZ (B5XHX8; by sequence model)
- Streptococcus pyogenes serotype M5 (strain Manfredo): fabZ, 3-hydroxyacyl-[acyl-carrier-protein] dehydratase FabZ (A2RCX7; by sequence model)
- Streptococcus pyogenes serotype M6 (strain ATCC BAA-946 / MGAS10394): fabZ, 3-hydroxyacyl-[acyl-carrier-protein] dehydratase FabZ (Q5XAE7; by sequence model)
- Streptococcus sanguinis (strain SK36): fabZ, 3-hydroxyacyl-[acyl-carrier-protein] dehydratase FabZ (A3CQ53; by sequence model)
- Streptococcus suis (strain 98HAH33): fabZ, 3-hydroxyacyl-[acyl-carrier-protein] dehydratase FabZ (A4W3M3; by sequence model)
- Streptococcus thermophilus (strain ATCC BAA-250 / LMG 18311): fabZ, 3-hydroxyacyl-[acyl-carrier-protein] dehydratase FabZ (Q5M5R4; by sequence model)
- Streptococcus thermophilus (strain ATCC BAA-491 / LMD-9): fabZ, 3-hydroxyacyl-[acyl-carrier-protein] dehydratase FabZ (Q03M48; by sequence model)
- Streptococcus thermophilus (strain CNRZ 1066): fabZ, 3-hydroxyacyl-[acyl-carrier-protein] dehydratase FabZ (Q5M177; by sequence model)
- Streptococcus uberis (strain ATCC BAA-854 / 0140J): fabZ, 3-hydroxyacyl-[acyl-carrier-protein] dehydratase FabZ (B9DVE2; by sequence model)
- Stutzerimonas stutzeri (strain A1501) (Pseudomonas stutzeri): fabZ, 3-hydroxyacyl-[acyl-carrier-protein] dehydratase FabZ (A4VJT2; by sequence model); fabA, 3-hydroxydecanoyl-[acyl-carrier-protein] dehydratase (A4VKR6; by sequence model)
- Sulfurimonas denitrificans (strain ATCC 33889 / DSM 1251) (Thiomicrospira denitrificans (strain ATCC 33889 / DSM 1251)): fabZ, 3-hydroxyacyl-[acyl-carrier-protein] dehydratase FabZ (Q30QJ2; by sequence model)
- Sulfurovum sp. (strain NBC37-1): fabZ, 3-hydroxyacyl-[acyl-carrier-protein] dehydratase FabZ (A6Q9A8; by sequence model)
- Symbiobacterium thermophilum (strain DSM 24528 / JCM 14929 / IAM 14863 / T): fabZ, 3-hydroxyacyl-[acyl-carrier-protein] dehydratase FabZ (Q67T91; by sequence model)
- Synechococcus elongatus (strain ATCC 33912 / PCC 7942 / FACHB-805) (Anacystis nidulans R2): fabZ, 3-hydroxyacyl-[acyl-carrier-protein] dehydratase FabZ (Q31PQ9; by sequence model)
- Synechococcus sp. (strain ATCC 27144 / PCC 6301 / SAUG 1402/1) (Anacystis nidulans): fabZ, 3-hydroxyacyl-[acyl-carrier-protein] dehydratase FabZ (Q5N4G7; by sequence model)
- Synechococcus sp. (strain CC9311): fabZ, 3-hydroxyacyl-[acyl-carrier-protein] dehydratase FabZ (Q0I811; by sequence model)
- Synechococcus sp. (strain CC9605): fabZ, 3-hydroxyacyl-[acyl-carrier-protein] dehydratase FabZ (Q3AHS6; by sequence model)
- Synechococcus sp. (strain CC9902): fabZ, 3-hydroxyacyl-[acyl-carrier-protein] dehydratase FabZ (Q3AZF3; by sequence model)
- Synechococcus sp. (strain JA-2-3B'a(2-13)) (Cyanobacteria bacterium Yellowstone B-Prime): fabZ, 3-hydroxyacyl-[acyl-carrier-protein] dehydratase FabZ (Q2JI59; by sequence model)
- Synechococcus sp. (strain JA-3-3Ab) (Cyanobacteria bacterium Yellowstone A-Prime): fabZ, 3-hydroxyacyl-[acyl-carrier-protein] dehydratase FabZ (Q2JTA0; by sequence model)
- Synechococcus sp. (strain RCC307): fabZ, 3-hydroxyacyl-[acyl-carrier-protein] dehydratase FabZ (A5GV11; by sequence model)
- Synechococcus sp. (strain WH7803): fabZ, 3-hydroxyacyl-[acyl-carrier-protein] dehydratase FabZ (A5GN68; by sequence model)
- Synechocystis sp. (strain ATCC 27184 / PCC 6803 / Kazusa): fabZ, 3-hydroxyacyl-[acyl-carrier-protein] dehydratase FabZ (P73848; by sequence model)
- Syntrophobacter fumaroxidans (strain DSM 10017 / MPOB): fabZ, 3-hydroxyacyl-[acyl-carrier-protein] dehydratase FabZ (A0LPR6; by sequence model)
- Syntrophomonas wolfei subsp. wolfei (strain DSM 2245B / Goettingen): fabZ, 3-hydroxyacyl-[acyl-carrier-protein] dehydratase FabZ (Q0AVV9; by sequence model)
- Syntrophotalea carbinolica (strain DSM 2380 / NBRC 103641 / GraBd1) (Pelobacter carbinolicus): fabZ, 3-hydroxyacyl-[acyl-carrier-protein] dehydratase FabZ (Q3A554; by sequence model)
- Teredinibacter turnerae (strain ATCC 39867 / T7901): fabA, 3-hydroxydecanoyl-[acyl-carrier-protein] dehydratase (C5BQA1; by sequence model); fabZ, 3-hydroxyacyl-[acyl-carrier-protein] dehydratase FabZ (C5BQG6; by sequence model)
- Thermoanaerobacter pseudethanolicus (strain ATCC 33223 / 39E) (Clostridium thermohydrosulfuricum): fabZ, 3-hydroxyacyl-[acyl-carrier-protein] dehydratase FabZ (B0K7E6; by sequence model)
- Thermoanaerobacter sp. (strain X514): fabZ, 3-hydroxyacyl-[acyl-carrier-protein] dehydratase FabZ (B0K1H6; by sequence model)
- Thermomicrobium roseum (strain ATCC 27502 / DSM 5159 / P-2): fabZ, 3-hydroxyacyl-[acyl-carrier-protein] dehydratase FabZ (B9KYV7; by sequence model)
- Thermosynechococcus vestitus (strain NIES-2133 / IAM M-273 / BP-1): fabZ, 3-hydroxyacyl-[acyl-carrier-protein] dehydratase FabZ (Q8DI01; by sequence model)
- Thermotoga maritima (strain ATCC 43589 / DSM 3109 / JCM 10099 / NBRC 100826 / MSB8): fabZ, 3-hydroxyacyl-[acyl-carrier-protein] dehydratase FabZ (Q9WZQ8; by sequence model)
- Thermotoga neapolitana (strain ATCC 49049 / DSM 4359 / NBRC 107923 / NS-E): fabZ, 3-hydroxyacyl-[acyl-carrier-protein] dehydratase FabZ (B9KAH0; by sequence model)
- Thermotoga petrophila (strain ATCC BAA-488 / DSM 13995 / JCM 10881 / RKU-1): fabZ, 3-hydroxyacyl-[acyl-carrier-protein] dehydratase FabZ (A5IIY3; by sequence model)
- Thermotoga sp. (strain RQ2): fabZ, 3-hydroxyacyl-[acyl-carrier-protein] dehydratase FabZ (B1LCM9; by sequence model)
- Thermus thermophilus (strain ATCC 27634 / DSM 579 / HB8): fabZ, 3-hydroxyacyl-[acyl-carrier-protein] dehydratase FabZ (Q5SHB5; by sequence model)
- Thermus thermophilus (strain ATCC BAA-163 / DSM 7039 / HB27): fabZ, 3-hydroxyacyl-[acyl-carrier-protein] dehydratase FabZ (Q72HM3; by sequence model)
- Thioalkalivibrio sulfidiphilus (strain HL-EbGR7): fabZ, 3-hydroxyacyl-[acyl-carrier-protein] dehydratase FabZ (B8GQ61; by sequence model)
- Thiobacillus denitrificans (strain ATCC 25259 / T1): fabZ, 3-hydroxyacyl-[acyl-carrier-protein] dehydratase FabZ (Q3SKN0; by sequence model)
- Tolumonas auensis (strain DSM 9187 / NBRC 110442 / TA 4): fabZ, 3-hydroxyacyl-[acyl-carrier-protein] dehydratase FabZ (C4L853; by sequence model)
- Trichormus variabilis (strain ATCC 29413 / PCC 7937) (Anabaena variabilis): fabZ, 3-hydroxyacyl-[acyl-carrier-protein] dehydratase FabZ (Q3MH14; by sequence model)
- Variovorax paradoxus (strain S110): fabZ, 3-hydroxyacyl-[acyl-carrier-protein] dehydratase FabZ (C5CKT1; by sequence model)
- Verminephrobacter eiseniae (strain EF01-2): fabZ, 3-hydroxyacyl-[acyl-carrier-protein] dehydratase FabZ (A1WHV3; by sequence model)
- Vesicomyosocius okutanii subsp. Calyptogena okutanii (strain HA): fabZ, 3-hydroxyacyl-[acyl-carrier-protein] dehydratase FabZ (A5CWN9; by sequence model)
- Vibrio atlanticus (strain LGP32) (Vibrio splendidus (strain Mel32)): fabZ, 3-hydroxyacyl-[acyl-carrier-protein] dehydratase FabZ (B7VIQ7; by sequence model)
- Vibrio campbellii (strain ATCC BAA-1116): fabZ, 3-hydroxyacyl-[acyl-carrier-protein] dehydratase FabZ (A7MY04; by sequence model); fabA, 3-hydroxydecanoyl-[acyl-carrier-protein] dehydratase (A7N0M3; by sequence model)
- Vibrio cholerae serotype O1 (strain ATCC 39315 / El Tor Inaba N16961): fabZ, 3-hydroxyacyl-[acyl-carrier-protein] dehydratase FabZ (Q9KPW3; by sequence model); fabA, 3-hydroxydecanoyl-[acyl-carrier-protein] dehydratase (Q9KS00)
- Vibrio cholerae serotype O1 (strain ATCC 39541 / Classical Ogawa 395 / O395): fabZ, 3-hydroxyacyl-[acyl-carrier-protein] dehydratase FabZ (A5F629; by sequence model); fabA, 3-hydroxydecanoyl-[acyl-carrier-protein] dehydratase (A5F850; by sequence model)
- Vibrio cholerae serotype O1 (strain M66-2): fabA, 3-hydroxydecanoyl-[acyl-carrier-protein] dehydratase (C3LMG6; by sequence model); fabZ, 3-hydroxyacyl-[acyl-carrier-protein] dehydratase FabZ (C3LQ21; by sequence model)
- Vibrio parahaemolyticus serotype O3:K6 (strain RIMD 2210633): fabZ, 3-hydroxyacyl-[acyl-carrier-protein] dehydratase FabZ (Q87ME8; by sequence model); fabA, 3-hydroxydecanoyl-[acyl-carrier-protein] dehydratase (Q87PC5; by sequence model)
- Vibrio vulnificus (strain CMCP6): fabA, 3-hydroxydecanoyl-[acyl-carrier-protein] dehydratase (Q8D9H3; by sequence model); fabZ, 3-hydroxyacyl-[acyl-carrier-protein] dehydratase FabZ (Q8DBF0; by sequence model)
- Vibrio vulnificus (strain YJ016): fabZ, 3-hydroxyacyl-[acyl-carrier-protein] dehydratase FabZ (Q7M7J1; by sequence model); fabA, 3-hydroxydecanoyl-[acyl-carrier-protein] dehydratase (Q7M7J5; by sequence model)
- Wigglesworthia glossinidia brevipalpis: fabA, 3-hydroxydecanoyl-[acyl-carrier-protein] dehydratase (Q8D2Q4; by sequence model)
- Wolbachia pipientis subsp. Culex pipiens (strain wPip): fabZ, 3-hydroxyacyl-[acyl-carrier-protein] dehydratase FabZ (B3CMM1; by sequence model)
- Wolbachia pipientis wMel: fabZ, 3-hydroxyacyl-[acyl-carrier-protein] dehydratase FabZ (P61455; by sequence model)
- Wolbachia sp. subsp. Brugia malayi (strain TRS): fabZ, 3-hydroxyacyl-[acyl-carrier-protein] dehydratase FabZ (Q5GTN0; by sequence model)
- Wolbachia sp. subsp. Drosophila simulans (strain wRi): fabZ, 3-hydroxyacyl-[acyl-carrier-protein] dehydratase FabZ (C0R4H1; by sequence model)
- Wolinella succinogenes (strain ATCC 29543 / DSM 1740 / CCUG 13145 / JCM 31913 / LMG 7466 / NCTC 11488 / FDC 602W) (Vibrio succinogenes): fabZ, 3-hydroxyacyl-[acyl-carrier-protein] dehydratase FabZ (Q7MAS2; by sequence model)
- Xanthomonas campestris pv. campestris (strain 8004): fabA, 3-hydroxydecanoyl-[acyl-carrier-protein] dehydratase (Q4UQI1; by sequence model); fabZ, 3-hydroxyacyl-[acyl-carrier-protein] dehydratase FabZ (Q4USP9; by sequence model)
- Xanthomonas campestris pv. campestris (strain ATCC 33913 / DSM 3586 / NCPPB 528 / LMG 568 / P 25): fabZ, 3-hydroxyacyl-[acyl-carrier-protein] dehydratase FabZ (Q8PAW4; by sequence model); fabA, 3-hydroxydecanoyl-[acyl-carrier-protein] dehydratase (Q8PCW9; by sequence model)
- Xanthomonas campestris pv. campestris (strain B100): fabA, 3-hydroxydecanoyl-[acyl-carrier-protein] dehydratase (B0RVP4; by sequence model); fabZ, 3-hydroxyacyl-[acyl-carrier-protein] dehydratase FabZ (B0RW77; by sequence model)
- Xanthomonas citri pv. citri (strain 306): fabA, 3-hydroxydecanoyl-[acyl-carrier-protein] dehydratase (Q8PGJ2; by sequence model); fabZ, 3-hydroxyacyl-[acyl-carrier-protein] dehydratase FabZ (Q8PML6; by sequence model)
- Xanthomonas euvesicatoria pv. vesicatoria (strain 85-10) (Xanthomonas campestris pv. vesicatoria): fabA, 3-hydroxydecanoyl-[acyl-carrier-protein] dehydratase (Q3BP41; by sequence model); fabZ, 3-hydroxyacyl-[acyl-carrier-protein] dehydratase FabZ (Q3BVL5; by sequence model)
- Xanthomonas oryzae pv. oryzae (strain KACC10331 / KXO85): fabZ, 3-hydroxyacyl-[acyl-carrier-protein] dehydratase FabZ (Q5H1F1; by sequence model); fabA, 3-hydroxydecanoyl-[acyl-carrier-protein] dehydratase (Q5H4V4; by sequence model)
- Xanthomonas oryzae pv. oryzae (strain MAFF 311018): fabZ, 3-hydroxyacyl-[acyl-carrier-protein] dehydratase FabZ (Q2P4B6; by sequence model); fabA, 3-hydroxydecanoyl-[acyl-carrier-protein] dehydratase (Q2P7N0; by sequence model)
- Xanthomonas oryzae pv. oryzae (strain PXO99A): fabZ, 3-hydroxyacyl-[acyl-carrier-protein] dehydratase FabZ (B2SR10; by sequence model)
- Xylella fastidiosa (strain 9a5c): fabZ, 3-hydroxyacyl-[acyl-carrier-protein] dehydratase FabZ (Q9PEI4; by sequence model); fabA, 3-hydroxydecanoyl-[acyl-carrier-protein] dehydratase (Q9PFT5)
- Xylella fastidiosa (strain M12): fabZ, 3-hydroxyacyl-[acyl-carrier-protein] dehydratase FabZ (B0U238; by sequence model); fabA, 3-hydroxydecanoyl-[acyl-carrier-protein] dehydratase (B0U452; by sequence model)
- Xylella fastidiosa (strain M23): fabA, 3-hydroxydecanoyl-[acyl-carrier-protein] dehydratase (B2I7H0; by sequence model); fabZ, 3-hydroxyacyl-[acyl-carrier-protein] dehydratase FabZ (B2I7P0; by sequence model)
- Xylella fastidiosa (strain Temecula1 / ATCC 700964): fabA, 3-hydroxydecanoyl-[acyl-carrier-protein] dehydratase (Q87B86; by sequence model); fabZ, 3-hydroxyacyl-[acyl-carrier-protein] dehydratase FabZ (Q87EI3; by sequence model)
- Yarrowia lipolytica (strain CLIB 122 / E 150) (Yeast) (Candida lipolytica): FAS1, Fatty acid synthase subunit beta (P34229)
- Yersinia enterocolitica: fabZ, 3-hydroxyacyl-[acyl-carrier-protein] dehydratase FabZ (P32205; by sequence model)
- Yersinia enterocolitica serotype O:8 / biotype 1B (strain NCTC 13174 / 8081): fabA, 3-hydroxydecanoyl-[acyl-carrier-protein] dehydratase (A1JMS5; by sequence model); fabZ, 3-hydroxyacyl-[acyl-carrier-protein] dehydratase FabZ (A1JP70; by sequence model)
- Yersinia pestis: fabA, 3-hydroxydecanoyl-[acyl-carrier-protein] dehydratase (Q8ZG80; by sequence model); fabZ, 3-hydroxyacyl-[acyl-carrier-protein] dehydratase FabZ (Q8ZH57; by sequence model)
- Yersinia pestis (strain Pestoides F): fabZ, 3-hydroxyacyl-[acyl-carrier-protein] dehydratase FabZ (A4TL80; by sequence model)
- Yersinia pestis bv. Antiqua (strain Angola): fabZ, 3-hydroxyacyl-[acyl-carrier-protein] dehydratase FabZ (A9R385; by sequence model); fabA, 3-hydroxydecanoyl-[acyl-carrier-protein] dehydratase (A9R7H1; by sequence model)
- Yersinia pestis bv. Antiqua (strain Antiqua): fabA, 3-hydroxydecanoyl-[acyl-carrier-protein] dehydratase (Q1CA31; by sequence model); fabZ, 3-hydroxyacyl-[acyl-carrier-protein] dehydratase FabZ (Q1CAM3; by sequence model)
- Yersinia pestis bv. Antiqua (strain Nepal516): fabZ, 3-hydroxyacyl-[acyl-carrier-protein] dehydratase FabZ (Q1CFF8; by sequence model); fabA, 3-hydroxydecanoyl-[acyl-carrier-protein] dehydratase (Q1CGK4; by sequence model)
- Yersinia pseudotuberculosis serotype I (strain IP32953): fabZ, 3-hydroxyacyl-[acyl-carrier-protein] dehydratase FabZ (Q667K0; by sequence model); fabA, 3-hydroxydecanoyl-[acyl-carrier-protein] dehydratase (Q66CF3; by sequence model)
- Yersinia pseudotuberculosis serotype IB (strain PB1/+): fabZ, 3-hydroxyacyl-[acyl-carrier-protein] dehydratase FabZ (B2JZ23; by sequence model)
- Yersinia pseudotuberculosis serotype O:1b (strain IP 31758): fabZ, 3-hydroxyacyl-[acyl-carrier-protein] dehydratase FabZ (A7FFI0; by sequence model); fabA, 3-hydroxydecanoyl-[acyl-carrier-protein] dehydratase (A7FJT3; by sequence model)
- Yersinia pseudotuberculosis serotype O:3 (strain YPIII): fabZ, 3-hydroxyacyl-[acyl-carrier-protein] dehydratase FabZ (B1JQH1; by sequence model)
- Zymomonas mobilis subsp. mobilis (strain ATCC 31821 / ZM4 / CP4): fabZ, 3-hydroxyacyl-[acyl-carrier-protein] dehydratase FabZ (Q9X5F5; by sequence model)

Literature: PMID:17898086, PMID:2180957, PMID:8910376, PMID:16950653
